One subsystem of iLF82_1304, a genome-scale metabolic model of Escherichia coli LF82: 56 reactions and 43 genes.

1. Core oligosaccharide lipid A transport via ABC system (periplasm)
   ATP [cytosol] + Core oligosaccharide lipid A [cytosol] + H2O [cytosol] → ADP [cytosol] + Core oligosaccharide lipid A [periplasm] + H+ [cytosol] + Phosphate [cytosol]
   Genes: msbA

2. Lipid A core kinase (periplasm)
   Core oligosaccharide lipid A + Undecaprenyl diphosphate → Core oligosaccharide lipid A diphosphate + Undecaprenyl phosphate  (periplasm)
   Genes: yeiU

3. Core oligosaccharide lipid A diphosphate transport via ABC system (periplasm to extracellular)
   ATP [cytosol] + Core oligosaccharide lipid A diphosphate [periplasm] + H2O [cytosol] → ADP [cytosol] + Core oligosaccharide lipid A diphosphate [extracellular space] + H+ [cytosol] + Phosphate [cytosol]
   Genes: lptA and lptB and yrbK and yjgP and yjgQ

4. Undecaprenyl phosphate transport (cytoplasm to periplasm)
   Undecaprenyl phosphate [periplasm] → Undecaprenyl phosphate [cytosol]

5. Undecaprenyl phosphate-L-Ara4FN transferase
   Undecaprenyl phosphate + Uridine 5''-diphospho-{beta}-4-deoxy-4-formamido-L-arabinose → Undecaprenyl phosphate-4-amino-4-formyl-L-arabinose + UDP  (cytosol)
   Genes: arnC

6. Undecaprenyl phosphate-L-Ara4FN formylase
   H2O + Undecaprenyl phosphate-4-amino-4-formyl-L-arabinose → Formate + Undecaprenyl phosphate-4-amino-4-deoxy-L-arabinose  (cytosol)
   Genes: yfbH

7. Transport (cytoplasm to periplasm)
   Undecaprenyl phosphate-4-amino-4-deoxy-L-arabinose [cytosol] → Undecaprenyl phosphate-4-amino-4-deoxy-L-arabinose [periplasm]
   Genes: yfbW and yfbJ

8. 4-amino-4-deoxy-L-arabinotransferase (LPS lipid A modification, periplasmic face of membrane))
   Core oligosaccharide lipid A + Undecaprenyl phosphate-4-amino-4-deoxy-L-arabinose → 4-Amino-4-deoxy-L-arabinose modified core oligosaccharide lipid A + Undecaprenyl phosphate  (periplasm)
   Genes: arnT

9. Arabinose modified core oligosaccharide lipid A transport via ABC system (periplasm to extracellular)
   4-Amino-4-deoxy-L-arabinose modified core oligosaccharide lipid A [periplasm] + ATP [cytosol] + H2O [cytosol] → 4-Amino-4-deoxy-L-arabinose modified core oligosaccharide lipid A [extracellular space] + ADP [cytosol] + H+ [cytosol] + Phosphate [cytosol]
   Genes: lptA and lptB and yrbK and yjgP and yjgQ

10. Core oligosaccharide lipid A transport via ABC system (periplasm to extracellular)
   ATP [cytosol] + Core oligosaccharide lipid A [periplasm] + H2O [cytosol] → ADP [cytosol] + Core oligosaccharide lipid A [extracellular space] + H+ [cytosol] + Phosphate [cytosol]
   Genes: lptA and lptB and yrbK and yjgP and yjgQ

11. Core oligosaccharide lipid A:hexadecanoate transferase (n-C16:0) (extracellular membrane)
   Core oligosaccharide lipid A + H+ + Hexadecanoate (n-C16:0) → H2O + Hepta-acylated core oligosaccharide lipid A (E. coli)  (extracellular space)
   Genes: pagP

12. Enterobacterial common antigen (x4) core oligosaccharide lipid A transport via ABC system (periplasm to extracellular)
   ATP [cytosol] + (enterobacterial common antigen)x4 core oligosaccharide lipid A [periplasm] + H2O [cytosol] → ADP [cytosol] + (enterobacterial common antigen)x4 core oligosaccharide lipid A [extracellular space] + H+ [cytosol] + Phosphate [cytosol]
   Genes: lptA and lptB and yrbK and yjgP and yjgQ

13. Enterobacterial common antigen transferase (flippase, cytoplasm to periplasm)
   Undecaprenyl-diphospho N-acetylglucosamine-N-acetylmannosaminuronate-N-acetamido-4,6-dideoxy-D-galactose [cytosol] → Undecaprenyl-diphospho N-acetylglucosamine-N-acetylmannosaminuronate-N-acetamido-4,6-dideoxy-D-galactose [periplasm]
   Genes: wzxE

14. Enterobacterial common antigen polymerase (periplasm)
   2 Undecaprenyl-diphospho N-acetylglucosamine-N-acetylmannosaminuronate-N-acetamido-4,6-dideoxy-D-galactose → (enterobacterial common antigen)x2 undecaprenyl-diphosphate + H+ + Undecaprenyl diphosphate  (periplasm)
   Genes: wzyE and wzzE

15. Enterobacterial common antigen polymerase (periplasm)
   (enterobacterial common antigen)x2 undecaprenyl-diphosphate + Undecaprenyl-diphospho N-acetylglucosamine-N-acetylmannosaminuronate-N-acetamido-4,6-dideoxy-D-galactose → (enterobacterial common antigen)x3 undecaprenyl-diphosphate + H+ + Undecaprenyl diphosphate  (periplasm)
   Genes: wzyE and wzzE

16. Enterobacterial common antigen polymerase (periplasm)
   (enterobacterial common antigen)x3 undecaprenyl-diphosphate + Undecaprenyl-diphospho N-acetylglucosamine-N-acetylmannosaminuronate-N-acetamido-4,6-dideoxy-D-galactose → (enterobacterial common antigen)x4 undecaprenyl-diphosphate + H+ + Undecaprenyl diphosphate  (periplasm)
   Genes: wzyE and wzzE

17. Glucosyltransferase I (LPS core synthesis)
   Inner core oligosaccharide lipid A (E coli) + UDPglucose → Glucosyl-inner core oligosaccharide lipid A + H+ + UDP  (cytosol)
   Genes: rfaG

18. KDO(2)-lipid IV A transport via ABC system (periplasm to extracellular)
   ATP [cytosol] + H2O [cytosol] + KDO(2)-lipid IV(A) [periplasm] → ADP [cytosol] + H+ [cytosol] + KDO(2)-lipid IV(A) [extracellular space] + Phosphate [cytosol]
   Genes: lptA and lptB and yrbK and yjgP and yjgQ

19. 3-deoxy -D-manno-octulosonic -acid 8-phosphate synthase, EC 2.5.1.55
   D-Arabinose 5-phosphate + H2O + Phosphoenolpyruvate → 3-Deoxy-D-manno-octulosonate 8-phosphate + Phosphate  (cytosol)
   Genes: kdsA

20. 3-deoxy-manno-octulosonate-8-phosphatase, EC 3.1.3.45
   H2O + 3-Deoxy-D-manno-octulosonate 8-phosphate → 3-Deoxy-D-manno-2-octulosonate + Phosphate  (cytosol)
   Genes: kdsC

21. 3-deoxy-manno-octulosonate cytidylyltransferase, EC 2.7.7.38
   CTP + 3-Deoxy-D-manno-2-octulosonate → CMP-3-deoxy-D-manno-octulosonate + Diphosphate  (cytosol)
   Genes: kdsB

22. 3-deoxy-D-manno-octulosonic acid transferase, EC 2.4.99.12
   CMP-3-deoxy-D-manno-octulosonate + 2,3,2'3'-Tetrakis(beta-hydroxymyristoyl)-D-glucosaminyl-1,6-beta-D-glucosamine 1,4'-bisphosphate → CMP + H+ + KDO-lipid IV(A)  (cytosol)
   Genes: waaA

23. 3-deoxy-D-manno-octulosonic acid transferase, EC 2.4.99.13
   CMP-3-deoxy-D-manno-octulosonate + KDO-lipid IV(A) → CMP + H+ + KDO(2)-lipid IV(A)  (cytosol)
   Genes: waaA

24. Endotoxin Synthesis (lauroyl transferase), EC 2.3.1.241
   Dodecanoyl-ACP (n-C12:0ACP) + KDO(2)-lipid IV(A) → Acyl carrier protein + KDO(2)-lipid IV(A) with laurate  (cytosol)
   Genes: lpxL

25. UDP-N-acetylglucosamine acyltransferase, EC 2.3.1.129
   (R)-3-Hydroxytetradecanoyl-[acyl-carrier protein] + UDP-N-acetyl-D-glucosamine ⇌ Acyl carrier protein + UDP-3-O-(3-hydroxytetradecanoyl)-N-acetylglucosamine  (cytosol)
   Genes: acpP and lpxA

26. UDP-3-O-acetylglucosamine deacetylase, EC 3.5.1.108
   H2O + UDP-3-O-(3-hydroxytetradecanoyl)-N-acetylglucosamine → Acetate + UDP-3-O-(3-hydroxytetradecanoyl)-D-glucosamine  (cytosol)
   Genes: lpxC

27. UDP-3-O-(3-hydroxymyristoyl)glucosamine acyltransferase, EC 2.3.1.191
   (R)-3-Hydroxytetradecanoyl-[acyl-carrier protein] + UDP-3-O-(3-hydroxytetradecanoyl)-D-glucosamine → Acyl carrier protein + H+ + UDP-2,3-bis(3-hydroxytetradecanoyl)glucosamine  (cytosol)
   Genes: lpxD

28. Lipid A disaccaride synthase, EC 2.4.1.182
   2,3-Bis(3-hydroxytetradecanoyl)-beta-D-glucosaminyl 1-phosphate + UDP-2,3-bis(3-hydroxytetradecanoyl)glucosamine → H+ + Lipid A Disaccharide + UDP  (cytosol)
   Genes: lpxB

29. Tetraacyldisaccharide 4'kinase, EC 2.7.1.130
   ATP + Lipid A Disaccharide → ADP + H+ + 2,3,2'3'-Tetrakis(beta-hydroxymyristoyl)-D-glucosaminyl-1,6-beta-D-glucosamine 1,4'-bisphosphate  (cytosol)
   Genes: lpxK

30. UDP-sugar hydrolase, EC 3.6.1.54
   H2O + UDP-2,3-bis(3-hydroxytetradecanoyl)glucosamine → 2 H+ + 2,3-Bis(3-hydroxytetradecanoyl)-beta-D-glucosaminyl 1-phosphate + UMP  (cytosol)
   Genes: lpxH

31. Endotoxin Synthesis (myristoyl transferase), EC 2.3.1.243
   KDO(2)-lipid IV(A) with laurate + Myristoyl-ACP (n-C14:0ACP) → Acyl carrier protein + KDO(2)-lipid (A)  (cytosol)
   Genes: lpxM

32. Heptosyltransferase I (LPS core synthesis), EC 2.4
   ADP-L-glycero-D-manno-heptose + KDO(2)-lipid (A) → ADP + H+ + Heptosyl-kdo2-lipidA  (cytosol)
   Genes: rfac

33. Heptosyltransferase II (LPS core synthesis), EC 2
   ADP-L-glycero-D-manno-heptose + Heptosyl-kdo2-lipidA → ADP + H+ + Heptosyl-heptosyl-kdo2-lipidA  (cytosol)
   Genes: rfaF

34. LPS heptose kinase I (LPS core synthesis)
   ATP + Heptosyl-heptosyl-kdo2-lipidA → ADP + H+ + Phospho-heptosyl-heptosyl-kdo2-lipidA  (cytosol)
   Genes: rfaP

35. Heptosyltransferase III (LPS core synthesis)
   ADP-L-glycero-D-manno-heptose + Phospho-heptosyl-heptosyl-kdo2-lipidA → ADP + H+ + Heptosyl-phospho-heptosyl-heptosyl-kdo2-lipidA  (cytosol)
   Genes: rfaQ

36. Lipid A transport via ABC system (periplasm)
   ATP [cytosol] + H2O [cytosol] + KDO(2)-lipid (A) [cytosol] → ADP [cytosol] + H+ [cytosol] + KDO(2)-lipid (A) [periplasm] + Phosphate [cytosol]
   Genes: msbA

37. Lipid A transport via ABC system (periplasm to extracellular)
   ATP [cytosol] + H2O [cytosol] + KDO(2)-lipid (A) [periplasm] → ADP [cytosol] + H+ [cytosol] + KDO(2)-lipid (A) [extracellular space] + Phosphate [cytosol]
   Genes: lptA and lptB and yrbK and yjgP and yjgQ

38. Lipid A:hexadecanoate transferase (n-C16:0) (extracellular membrane)
   H+ + Hexadecanoate (n-C16:0) + KDO(2)-lipid (A) → H2O + Hepta-acylated KDO(2)-lipid (A)  (extracellular space)
   Genes: pagP

39. Phosphoethanolamine transferase (c-C16:1)
   KDO(2)-lipid (A) + Phosphatidylethanolamine (dihexadec-9enoyl, n-C16:1) → 1,2-Diacyl-sn-glycerol (dihexadec-9-enoyl, n-C16:1) + Phosphoethanolamine KDO(2)-lipid (A)  (periplasm)
   Genes: eptB

40. Phosphoethanolamine lipid A transport via ABC system (periplasm to extracellular)
   ATP [cytosol] + Phosphoethanolamine KDO(2)-lipid (A) [periplasm] + H2O [cytosol] → ADP [cytosol] + Phosphoethanolamine KDO(2)-lipid (A) [extracellular space] + H+ [cytosol] + Phosphate [cytosol]
   Genes: lptA and lptB and yrbK and yjgP and yjgQ

41. Phosphoethanolamine transferase (c-C16:1)
   KDO(2)-lipid (A) + Phosphatidylethanolamine (dioctadec-11-enoyl, n-C18:1) → 1,2-Diacyl-sn-glycerol (dioctadec-11-enoyl, n-C18:1) + Phosphoethanolamine KDO(2)-lipid (A)  (periplasm)
   Genes: eptB

42. Endotoxin Synthesis (palmitoleoyl ACP)
   Cis-hexadec-9-enoyl-[acyl-carrier protein] (n-C16:1) + KDO(2)-lipid IV(A) → Acyl carrier protein + KDO(2)-lipid IV(A) with palmitoleoyl  (cytosol)
   Genes: lpxP

43. Endotoxin Synthesis (myristoyl transferase)
   KDO(2)-lipid IV(A) with palmitoleoyl + Myristoyl-ACP (n-C14:0ACP) → Acyl carrier protein + Cold adapted KDO(2)-lipid (A)  (cytosol)
   Genes: lpxM

44. Lipid (cold) A transport via ABC system (periplasm)
   ATP [cytosol] + H2O [cytosol] + Cold adapted KDO(2)-lipid (A) [cytosol] → ADP [cytosol] + H+ [cytosol] + Cold adapted KDO(2)-lipid (A) [periplasm] + Phosphate [cytosol]
   Genes: msbA

45. Cold lipid A transport via ABC system (periplasm to extracellular)
   ATP [cytosol] + H2O [cytosol] + Cold adapted KDO(2)-lipid (A) [periplasm] → ADP [cytosol] + H+ [cytosol] + Cold adapted KDO(2)-lipid (A) [extracellular space] + Phosphate [cytosol]
   Genes: lptA and lptB and yrbK and yjgP and yjgQ

46. O16 antigen (x4) core oligosaccharide lipid A transport via ABC system (periplasm to extracellular)
   ATP [cytosol] + H2O [cytosol] + (O16 antigen)x4 core oligosaccharide lipid A [periplasm] → ADP [cytosol] + H+ [cytosol] + (O16 antigen)x4 core oligosaccharide lipid A [extracellular space] + Phosphate [cytosol]
   Genes: lptA and lptB and yrbK and yjgP and yjgQ

47. Rhamanosyl-N-acetylglucosamyl-undecaprenyl diphosphate O-acetyltransferase (LPS O16 antigen biosynthesis)
   Acetyl-CoA + Rhamanosyl-N-acetylglucosamyl-undecaprenyl diphosphate → O-acetyl-rhamanosyl-N-acetylglucosamyl-undecaprenyl diphosphate + CoA  (cytosol)
   Genes: wbbJ

48. Glucosyltransferase II (LPS O16 antigen biosynthesis)
   Galactofuranosyl-glucosyl-O-acetyl-rhamanosyl-N-acetylglucosamyl-undecaprenyl diphosphate + UDPglucose → H+ + O16 antigen undecaprenyl diphosphate + UDP  (cytosol)

49. Sedoheptulose 7-phosphate isomerase, EC 5.3.1.28
   Sedoheptulose 7-phosphate → D-Glycero-D-manno-heptose 7-phosphate  (cytosol)
   Genes: lpcA

50. D-glycero-D-manno-heptose 7-phosphate kinase
   ATP + D-Glycero-D-manno-heptose 7-phosphate → ADP + D-Glycero-D-manno-heptose 1,7-bisphosphate + H+  (cytosol)
   Genes: rfae

51. D-glycero-D-manno-heptose 1,7-bisphosphate phosphatase
   D-Glycero-D-manno-heptose 1,7-bisphosphate + H2O → D-Glycero-D-manno-heptose 1-phosphate + Phosphate  (cytosol)
   Genes: gmhB

52. D-glycero-D-manno-hepose 1-phosphate adenyltransferase, EC 2.7.7.70
   ATP + D-Glycero-D-manno-heptose 1-phosphate + H+ → ADP-D-glycero-D-manno-heptose + Diphosphate  (cytosol)
   Genes: rfae

53. ADP-D-glycero-D-manno-heptose epimerase, EC 5.1.3.20
   ADP-D-glycero-D-manno-heptose → ADP-L-glycero-D-manno-heptose  (cytosol)
   Genes: rfad

54. UDP-glucuronate C-4'' decarboxylase, EC 1.1.1.305
   NAD+ + UDP-D-glucuronate → CO2 + NADH + UDP-4-keto-pyranose  (cytosol)
   Genes: arnA

55. UDP-4''-ketopentose:UDP-4-amino-4-deoxy-L-arabinose aminotransferase, EC 2.6.1.87
   L-Glutamate + UDP-4-keto-pyranose ⇌ 2-Oxoglutarate + Uridine 5''-diphospho-{beta}-4-deoxy-4-amino-L-arabinose  (cytosol)
   Genes: arnB

56. UDP-L-Ara4N formyltransferase, EC 2.1.2.13
   10-Formyltetrahydrofolate + Uridine 5''-diphospho-{beta}-4-deoxy-4-amino-L-arabinose → H+ + 5,6,7,8-Tetrahydrofolate + Uridine 5''-diphospho-{beta}-4-deoxy-4-formamido-L-arabinose  (cytosol)
   Genes: arnA

Subsystem: Lipopolysaccharide Biosynthesis / Recycling